MNXR165516: (2E,6E)-farnesyl-diphosphate diphosphate-lyase [cyclizing, (+)-(1E,4E,6S,7R)-germacra-1(10),4-dien-6-ol-forming]

Reaction: diphosphate (MNXM11) + (+)-(1(10)E,4E,6S,7R)-germacradien-6-ol (MNXM745317) = (2E,6E)-farnesyl diphosphate (MNXM1363833) + H2O (WATER)
Mass and charge balanced.
Compounds:
- diphosphate (MNXM11; chebi:33019), HO7P2, charge -3, SMILES [H]OP(=O)([O-])OP(=O)([O-])[O-]
- (+)-(1(10)E,4E,6S,7R)-germacradien-6-ol (MNXM745317; chebi:137564), C15H26O, charge 0, SMILES C/C1=C\[C@@H](O)[C@@H](C(C)C)CC/C(C)=C/CC1
- (2E,6E)-farnesyl diphosphate (MNXM1363833; chebi:175763), C15H25O7P2, charge -3, SMILES CC(C)=CCC/C(C)=C/CC/C(C)=C/COP(=O)([O-])OP(=O)([O-])[O-]
- H2O (WATER; mnx:WATER), H2O, charge 0, SMILES [H]O[H]
EC numbers: 4.2.3.166 ((+)-(1(10)E,4E,6S,7R)-germacradien-6-ol synthase)

The same reaction in each source database:
- KEGG R11831 ((2E,6E)-farnesyl-diphosphate diphosphate-lyase [cyclizing, (+)-(1E,4E,6S,7R)-germacra-1(10),4-dien-6-ol-forming]): trans,trans-Farnesyl diphosphate + H2O <=> (+)-(1E,4E,6S,7R)-Germacra-1(10),4-dien-6-ol + Diphosphate
- MetaCyc RXN-18793: (2E,6E)-farnesyl diphosphate + H2O => (+)-(1(10)E,4E,6S,7R)-germacradien-6-ol + diphosphate
- Rhea 12192: (2E,6E)-farnesyl diphosphate + H2O = (+)-(1(10)E,4E,6S,7R)-germacradien-6-ol + diphosphate
- ModelSEED rxn46663: H2O + Farnesyldiphosphate = PPi + H+ + (+)-(1(10)E,4E,6S,7R)-germacradien-6-ol
